SynGO synapse annotation of Rabep1
Organism: Rattus norvegicus
Type: Gene Ontology causal activity model
Rationale: Using subcellular fraction and immunbloting, Rabaptin-5 is detected in synaptosomal fractions. This was partially validated by the detection of the protein with synaptic vesicle clusters in primary cortical cultures using immuno-electron microscopy.. Experimental description: Materials and Methods: To determine whether GAP-43 and rabaptin-5 localized to synaptic vesicle membrane or plasma membrane, within the synaptosome fraction, adult rat brain was subfractionated exactly as described (Whittaker et al., 1964).

Annotated activities:
1. activity of Rabep1 [cell fractionation, cell-based assay, electron microscopy, immunodetection assay, qualitative western immunoblotting: PMID 9742146]
   occurs in: presynaptic cytosol (part of forebrain) [PMID 9742146]

Gene products: Rabep1